MNXR96039: Aspartate-semialdehyde dehydrogenase

Reaction: 4-phospho-L-aspartate (MNXM1177) + H(+) (MNXM1) + NADPH (MNXM738702) = L-aspartate 4-semialdehyde (MNXM361) + NADP(+) (MNXM5) + phosphate (MNXM9)
Mass and charge balanced.
Compounds:
- 4-phospho-L-aspartate (MNXM1177; chebi:57535), C4H6NO7P, charge -2, SMILES [NH3+][C@@H](CC(=O)OP(=O)([O-])[O-])C(=O)[O-]
- H(+) (MNXM1; mnx:PROTON), H, charge 1, SMILES [H+]
- NADPH (MNXM738702; chebi:57783), C21H26N7O17P3, charge -4, SMILES NC(=O)C1=CN([C@@H]2O[C@H](COP(=O)([O-])OP(=O)([O-])OC[C@H]3O[C@@H](N4C=NC5=C4N=CN=C5N)[C@H](OP(=O)([O-])[O-])[C@@H]3O)[C@@H](O)[C@H]2O)C=CC1
- L-aspartate 4-semialdehyde (MNXM361; chebi:537519), C4H7NO3, charge 0, SMILES [NH3+][C@@H](CC=O)C(=O)[O-]
- NADP(+) (MNXM5; chebi:58349), C21H25N7O17P3, charge -3, SMILES NC(=O)C1=CC=C[N+]([C@@H]2O[C@H](COP(=O)([O-])OP(=O)([O-])OC[C@H]3O[C@@H](N4C=NC5=C4N=CN=C5N)[C@H](OP(=O)([O-])[O-])[C@@H]3O)[C@@H](O)[C@H]2O)=C1
- phosphate (MNXM9; chebi:43474), HO4P, charge -2, SMILES [H]OP(=O)([O-])[O-]
EC numbers: 1.2.1.11 (aspartate-semialdehyde dehydrogenase)

The same reaction in each source database:
- BiGG ASAD (Aspartate-semialdehyde dehydrogenase): 4-Phospho-L-aspartate + H+ + Nicotinamide adenine dinucleotide phosphate - reduced = L-Aspartate 4-semialdehyde + Nicotinamide adenine dinucleotide phosphate + Phosphate
- BiGG ASADH (Aspartate-semialdehyde dehydrogenase): L-Aspartate 4-semialdehyde + Nicotinamide adenine dinucleotide phosphate + Phosphate = 4-Phospho-L-aspartate + H+ + Nicotinamide adenine dinucleotide phosphate - reduced
- BiGG ASAD_1 (Aspartate-semialdehyde dehydrogenase): L-Aspartate 4-semialdehyde + Nicotinamide adenine dinucleotide phosphate + Phosphate = 4-Phospho-L-aspartate + Nicotinamide adenine dinucleotide phosphate - reduced
- KEGG R02291 (L-aspartate-4-semialdehyde:NADP+ oxidoreductase (phosphorylating)): L-Aspartate 4-semialdehyde + Orthophosphate + NADP+ <=> 4-Phospho-L-aspartate + NADPH + H+
- MetaCyc ASPARTATE-SEMIALDEHYDE-DEHYDROGENASE-RXN: L-aspartate 4-semialdehyde + phosphate + NADP+ <=> L-aspartyl-4-phosphate + NADPH + H+
- Rhea 24284: L-aspartate 4-semialdehyde + phosphate + NADP(+) = 4-phospho-L-aspartate + NADPH + H(+)
- SABIO-RK 2255: Phosphate + NADP+ + L-Aspartate 4-semialdehyde = H+ + NADPH + 4-Phospho-L-aspartate
- ModelSEED rxn01643 (L-Aspartate-4-semialdehyde:NADP+ oxidoreductase (phosphorylating); ASA dehydrogenase; Aspartate-semialdehyde dehydrogenase; L-aspartate-4-semialdehyde:NADP+ oxidoreductase (phosphorylating); L-aspartate-beta-semialdehyde:NADP+ oxidoreductase (phosphorylating); R02291; aspartate semialdehyde dehydrogenase; aspartate-semialdehyde dehydrogenase; aspartate-semialdehyde dehydrogenase, irreversible; aspartate-semialdehydedehydrogenase; aspartic beta-semialdehyde dehydrogenase; aspartic semialdehyde dehydrogenase): NADP + Phosphate + L-Aspartate4-semialdehyde = NADPH + H+ + 4-Phospho-L-aspartate
- ModelSEED rxn27723 (ASPARTATE-SEMIALDEHYDE-DEHYDROGENASE-RXN.d; ASA dehydrogenase; Aspartate-semialdehyde dehydrogenase; L-Aspartate-4-semialdehyde:NADP+ oxidoreductase (phosphorylating); L-aspartate-4-semialdehyde:NADP+ oxidoreductase (phosphorylating); L-aspartate-beta-semialdehyde:NADP+ oxidoreductase (phosphorylating); aspartate semialdehyde dehydrogenase; aspartate-semialdehyde dehydrogenase; aspartate-semialdehyde dehydrogenase, irreversible; aspartate-semialdehydedehydrogenase; aspartic beta-semialdehyde dehydrogenase; aspartic semialdehyde dehydrogenase): NADP + Phosphate + L-Aspartate4-semialdehyde = NADPH + H+ + 4-Phospho-L-aspartate
- ModelSEED rxn33374 (Aspartate-semialdehyde dehydrogenase; ASA dehydrogenase; L-Aspartate-4-semialdehyde:NADP+ oxidoreductase (phosphorylating); L-aspartate-4-semialdehyde:NADP+ oxidoreductase (phosphorylating); L-aspartate-beta-semialdehyde:NADP+ oxidoreductase (phosphorylating); aspartate semialdehyde dehydrogenase; aspartate-semialdehyde dehydrogenase; aspartate-semialdehyde dehydrogenase, irreversible; aspartate-semialdehydedehydrogenase; aspartic beta-semialdehyde dehydrogenase; aspartic semialdehyde dehydrogenase; rxn191_m): NADPH + H+ + 4-Phospho-L-aspartate = NADP + Phosphate + L-Aspartate4-semialdehyde
- VMH ASAD: Nicotinamide adenine dinucleotide phosphate + hydrogenphosphate + L-Aspartate 4-semialdehyde => Nicotinamide adenine dinucleotide phosphate - reduced + h + 4-Phospho-L-aspartate
- VMH ASADi: Nicotinamide adenine dinucleotide phosphate - reduced + h + 4-Phospho-L-aspartate => Nicotinamide adenine dinucleotide phosphate + hydrogenphosphate + L-Aspartate 4-semialdehyde
